MNXR203721: reaction in the MetaNetX namespace

Reaction: N(alpha)-formyl-L-methionyl-L-alanyl-L-serine (MNXM168543) + H2O (WATER) = L-alanyl-L-serine (MNXM731007) + N(alpha)-formyl-L-methionine (MNXM734252)
Mass and charge balanced.
Compounds:
- N(alpha)-formyl-L-methionyl-L-alanyl-L-serine (MNXM168543; chebi:233102), C12H20N3O6S, charge -1, SMILES CSCC[C@H](NC=O)C(=O)N[C@@H](C)C(=O)N[C@@H](CO)C(=O)[O-]
- H2O (WATER; mnx:WATER), H2O, charge 0, SMILES [H]O[H]
- L-alanyl-L-serine (MNXM731007; chebi:233101), C6H12N2O4, charge 0, SMILES C[C@H]([NH3+])C(=O)N[C@@H](CO)C(=O)[O-]
- N(alpha)-formyl-L-methionine (MNXM734252; chebi:57809), C6H10NO3S, charge -1, SMILES CSCC[C@H](NC=O)C(=O)[O-]

The same reaction in each source database:
- Rhea 83495: N(alpha)-formyl-L-methionyl-L-alanyl-L-serine + H2O = L-alanyl-L-serine + N(alpha)-formyl-L-methionine
